Causal activity model. Organism: Mus musculus.

1. activity of Umod [PMID 30007527]
   is causally upstream of or within calcium ion homeostasis [PMID 30007527]
2. activity of Umod [PMID 30007527]
   is causally upstream of or within sodium ion homeostasis [PMID 30007527]
3. activity of Umod [PMID 30007527]
   is causally upstream of or within step 4 (response to xenobiotic stimulus) [PMID 30007527] (furosemide)
4. response to xenobiotic stimulus
5. activity of Umod [PMID 30007527]
   is causally upstream of or within peptidyl-threonine phosphorylation [PMID 30007527] (T53 and T58 of mouse Slc12a3)
6. activity of Umod [PMID 30007527]
   is causally upstream of or within gene expression [PMID 30007527] (mouse Slc12a3)
Other statements:
- Umod (located in apical plasma membrane) [PMID 30007527]

Gene products: Umod

Model: Mouse Umod PMID:30007527